# The Anterior Pharynx-defective Water Channel (APH-WC) Family (TC 1.A.121)

Transporter Classification Database family. Class 1: Channels/Pores; subclass 1.A: α-Type Channels.

The Anterior Pharynx-defective Water Channel (APH-WC) Family The four-subunit protease complex, gamma-secretase (TC# 4.G.1), cleaves many single-pass transmembrane (TM) substrates, including Notch and beta-amyloid precursor protein to generate amyloid-beta (Abeta), central to Alzheimer's disease. Two of the subunits, anterior pharynx-defective 1 (APH-1) and presenilin (PS) exist in two homologous forms APH1-A and APH1-B, and PS1 and PS2, respectively. Dehury and Kepp 2020 developed a complete structural model of the APH-1B subunit using the published cryo-EM structures of APH1-A (PDB: 5FN2, 5A63, and 6IYC). All-atom molecular dynamics simulations at 303 K in a realistic bilayer system revealed how APH-1B alone and in gamma-secretase without and with substrate C83-bound adopts a 7 TMS topology with a water channel topology similar to APH-1A. They demonstrated direct transport of water through this channel, mainly via Glu84, Arg87, His170, and His196. The apo and holo states closely resemble the experimental cryo-EM structures with APH-1A, but with subtle differences: The substrate-bound APH-1B gamma-secretase was quite stable, but some TM helices of PS1 and APH-1B rearranged in the membrane consistent with the disorder seen in the cryo-EM data. This produces different accessibility of water molecules for the catalytic aspartates of PS1, critical for Abeta production. In particular, the typical distance between the catalytic aspartates of PS1 and the C83 cleavage sites are shorter in APH-1B; that is, it represents a more closed state, due to interactions with the C-terminal fragment of PS1. The structural-dynamic model of APH-1B alone and in gamma-secretase suggests generally similar topologies with some notable differences in water accessibility, which may be relevant to the protein's existence in two forms and their specific function and location (Dehury and Kepp 2020).